MNXR206546: reaction in the MetaNetX namespace

Reaction: 17beta-Estradiol-2,3-quinone (MNXM150261) + glutathione (MNXM490899) = 2-hydroxy-17beta-estradiol-1-S-glutathione (MNXM1560369)
Mass and charge balanced.
Compounds:
- 17beta-Estradiol-2,3-quinone (MNXM150261; chebi:174034), C18H22O3, charge 0, SMILES C[C@]12CC[C@H]3C4=CC(=O)C(=O)C=C4CC[C@@H]3[C@H]1CC[C@@H]2O
- glutathione (MNXM490899; chebi:57925), C10H16N3O6S, charge -1, SMILES [NH3+][C@@H](CCC(=O)N[C@@H](CS)C(=O)NCC(=O)[O-])C(=O)[O-]
- 2-hydroxy-17beta-estradiol-1-S-glutathione (MNXM1560369; vmhM:CE5241), C28H38N3O9S, charge -1, SMILES C[C@@]12CC[C@H]3C4=C(SC[C@@H](N=C(O)CC[C@@H](N)C(=O)O)C(O)=NCC(=O)O)C(O)=C([O-])C=C4CC[C@@H]3[C@H]1CC[C@H]2O

The same reaction in each source database:
- VMH RE2318C: Reduced glutathione + 17beta-estradiol-2,3-quinone => 2-hydroxy-17beta-estradiol-1-S-glutathione
- VMH RE2318M: Reduced glutathione + 17beta-estradiol-2,3-quinone => 2-hydroxy-17beta-estradiol-1-S-glutathione
- VMH RE2318R: Reduced glutathione + 17beta-estradiol-2,3-quinone => 2-hydroxy-17beta-estradiol-1-S-glutathione
- VMH RE2318X: Reduced glutathione + 17beta-estradiol-2,3-quinone => 2-hydroxy-17beta-estradiol-1-S-glutathione
